Solavetivone
KEGG compound C09737
Also called: (-)-Solavetivone

[Properties]
Formula: C15H22O
Exact mass: 218.1671
Mol weight: 218.33

[Reactions]
Solavetivol + [Reduced NADPH---hemoprotein reductase] + Oxygen <=> Solavetivone + [Oxidized NADPH---hemoprotein reductase] + 2 H2O (R09577, EC 1.14.14.151, 1.14.13.121)
Vetispiradiene + 2 [Reduced NADPH---hemoprotein reductase] + 2 Oxygen <=> Solavetivone + 2 [Oxidized NADPH---hemoprotein reductase] + 3 H2O (R10073, EC 1.14.14.151, 1.14.13.121)

[Pathways]
Sesquiterpenoid and triterpenoid biosynthesis (map00909)
Biosynthesis of secondary metabolites (map01110)

[Classification]
Lipids > PR  Prenol lipids > PR01 Isoprenoids > PR0103 C15 isoprenoids (sesquiterpenes) > PR010365 Spirovetivane sesquiterpenoids
Phytochemical compounds > Terpenoids > Sesquiterpenoids (C15) > Bisabolanes

[Cross-references]
CAS: 54878-25-0
PubChem: 11925
ChEBI: 9192
LIPIDMAPS: LMPR0103650001
KNApSAcK: C00003191
